Proposed Model of TRAIL-Susceptiblity in Breast Tumour Subpopulations: (a) Epithelial-like cells have cytoplasmic cFLIP and consequently are resistant to TRAIL-mediated apoptosis
Cytoplasmic levels of cFLIP determine a broad susceptibility of breast cancer stem/progenitor-like cells to TRAIL. Rhiannon French, et al. Mol Cancer. 2015;14:209. PMC4678708, F5

Proposed Model of TRAIL-Susceptiblity in Breast Tumour Subpopulations: (a) Epithelial-like cells have cytoplasmic cFLIP and consequently are resistant to TRAIL-mediated apoptosis. (b) Mesenchymal-like cells have comparatively reduced cytoplasmic cFLIP and elevated nuclear cFLIP due to its role in the relatively more active Wnt pathway, and are consequently TRAIL sensitive (c) The consequences of cFLIP inhibition: sensitisation to TRAIL, reduction in Wnt signalling and potentially a reduction in bCSC self-renewal and proliferation
